Module M15: transport
Bacillus subtilis subsp. subtilis str. 168, Abasy Atlas

Enriched processes: transport (GO:0006810, q = 6.5e-03); thiamine biosynthetic process (GO:0009228, q = 5.4e-11); thiamine diphosphate biosynthetic process (GO:0009229, q = 4.2e-13)
Method: natural decomposition of the regulatory network into locally independent modules

Genes:
- BSU_misc_RNA_11
- tenA: thiaminase
- tenI: regulatory protein TenI
- thiC: phosphomethylpyrimidine synthase
- thiD: pyridoxine kinase
- thiF: sulfur carrier protein ThiS adenylyltransferase
- thiG: thiazole synthase
- thiO: glycine oxidase
- thiS: sulfur carrier protein ThiS
- thiT: thiamine transporter ThiT
- ykoC
- ykoD
- ykoE
- ykoF
- ylmB: N-formyl-4-amino-5-aminomethyl-2- methylpyrimidine deformylase
